Sardh: innate immunity interactions
Curated in InnateDB. Organism: Mus musculus.

- Sardh physically interacts with TRAF4 (physical interaction). two hybrid, PMID 16969126